Tyrosine, Tryptophan, and Phenylalanine Metabolism in an organism that the file does not name
Subsystem of Published model iPP668, a genome-scale metabolic model of an organism that the file does not name. It holds 23 reactions.
The model file names no subsystems; reactions are grouped by the subsystem or pathway that their identifiers have in BiGG, VMH, KEGG or MetaCyc, so a group may be only a fragment of its pathway.

1. Aldehyde dehydrogenase  indole 3 acetaldehyde  NADP   mitochondrial, EC 1.2.1.5
   h2o + id3acald + nadp => 2 h + ind3ac + nadph  (mitochondria)

2. Amidase, EC 3.5.1.11, 3.5.1.4
   h2o + pad => nh4 + pac  (cytoplasm)

3. Amidase, EC 3.5.1.4
   h2o + iad => ind3ac + nh4  (cytoplasm)

4. Catalase A  peroxisomal, EC 1.11.1.21, 1.11.1.6
   2 h2o2 => 2 h2o + o2  (glyoxysome)

5. Chorismate synthase, EC 4.2.3.5
   3psme => chor + pi  (cytoplasm)

6. Anthranilate synthase, EC 4.1.3.27
   chor + gln-L => anth + glu-L + h + pyr  (cytoplasm)

7. Anthranilate phosphoribosyltransferase, EC 2.4.2.18
   anth + prpp => ppi + pran  (cytoplasm)

8. Phosphoribosylanthranilate isomerase (irreversible), EC 5.3.1.24
   pran => 2cpr5p  (cytoplasm)

9. Indole-3-glycerol-phosphate synthase, EC 4.1.1.48
   2cpr5p + h => 3ig3p + co2 + h2o  (cytoplasm)

10. Tryptophan synthase (indoleglycerol phosphate), EC 4.2.1.20
   3ig3p + ser-L => g3p + h2o + trp-L  (cytoplasm)

11. Phenylalanine transaminase, EC 2.6.1.1, 2.6.1.5, 2.6.1.57
   akg + phe-L <=> glu-L + phpyr  (cytoplasm)

12. Tyrosine transaminase  irreversible, EC 2.6.1.1, 2.6.1.5, 2.6.1.57
   34hpp + glu-L => akg + tyr-L  (cytoplasm)

13. Chorismate mutase, EC 5.4.99.5
   chor => pphn  (cytoplasm)

14. Prephenate dehydrogenase  NADP, EC 1.3.1.13
   nadp + pphn => 34hpp + co2 + nadph  (cytoplasm)

15. Prephenate dehydratase, EC 4.2.1.51, 4.2.1.91
   h + pphn => co2 + h2o + phpyr  (cytoplasm)

16. 3-deoxy-D-arabino-heptulosonate 7-phosphate synthetase, EC 2.5.1.54
   e4p + h2o + pep => 2dda7p + pi  (cytoplasm)

17. 3-dehydroquinate synthase, EC 4.2.3.4
   2dda7p => 3dhq + pi  (cytoplasm)

18. 3-dehydroquinate dehydratase, irreversible, EC 4.2.1.10
   3dhq => 3dhsk + h2o  (cytoplasm)

19. Indole 3 pyruvate decarboxylase, EC 4.1.1.43, 4.1.1.74
   h + indpyr <=> co2 + id3acald  (cytoplasm)

20. Aldehyde dehydrogenase  indole 3 acetaldehyde  NADP, EC 1.2.1.5
   h2o + id3acald + nadp => 2 h + ind3ac + nadph  (cytoplasm)

21. N formyltyrosine oxidase
   2 Nfortyr + h + nadph => Nbfortyr + nadp  (cytoplasm)

22. Shikimate kinase, EC 2.7.1.71
   atp + skm => adp + h + skm5p  (cytoplasm)

23. Tyrosine transaminase  irreversible  peroxisomal, EC 2.6.1.1, 2.6.1.5, 2.6.1.57
   34hpp + glu-L => akg + tyr-L  (glyoxysome)